Organism: Mus musculus

Ligands in cell-cell communication lists:
Igf1 (Insulin-like growth factor 1): listed by Yuzwa 2016

Receptor: Igfbp3
Protein name: Insulin-like growth factor-binding protein 3